Coenzyme A biosynthesis in Mycoplasmopsis synoviae (strain 53) (Mycoplasma synoviae)

Class: Cofactor biosynthesis

Sub-pathway: CoA from (R)-pantothenate
Step 1 of 5: Type III pantothenate kinase, gene coaX (MS53_0006), UniProt Q4A743, EC 2.7.1.33
  (R)-pantothenate + ATP = (R)-4'-phosphopantothenate + ADP + H(+) [RHEA:16373]
  Cofactors: NH4(+), K(+)
  Location: Cytoplasm
  Function: Catalyzes the phosphorylation of pantothenate (Pan), the first step in CoA biosynthesis.
  Evidence for the pathway: by sequence model
